Signed pathway graph from BioCarta. Organism: Homo sapiens.

- H2O activates or gives rise to (+) C3
- C3 activates or gives rise to (+) C3a 0-0; C3b 0-0
- Fb/C3 (-) is a complex of Mg2+, C3, Fb
- Fb/C3 (-) activates or gives rise to (+) C3b 0-0
- Bb/C3 (-) is a complex of DF, Fb/C3 (-)
- Fb/C3b is a complex of Fb, C3b 0-0
- Bb/C3b is a complex of DF, Fb/C3b
- Ba 0-0 is released or formed from Fb/C3b, Fb/C3 (-)
- properdin/Bb/C3b/C5 is a complex of C5, properdin/Bb/C3b
- properdin/Bb/C3b/C5b is a complex of properdin/Bb/C3b/C5
- properdin/Bb/C3b/C5b/C6 is a complex of C6, properdin/Bb/C3b/C5b
- C5b/C6/C7 is a complex of C7, properdin/Bb/C3b/C5b/C6
- C5b/C6/C7/C8 is a complex of C8, C5b/C6/C7
- C5b/C6/C7/C8a/C8b/C8g/C9/C9/C9 is a complex of C9, C5b/C6/C7/C8
- C5b/C6/C7/C8a/C8b/C8g/C9/C9/C9 promotes (+) cytolysis (process)
- properdin/Bb/C3b is a complex of PFC, Bb/C3b, C7, properdin/Bb/C3b/C5b/C6
- C5a 0-0 is released or formed from properdin/Bb/C3b/C5

Genes (7): C3, C5, C6, C7, C9, CFD, CFP

Pathway: alternative complement pathway